Bsx: innate immunity interactions
Curated in InnateDB. Organism: Mus musculus.

- Rest physically associates with Bsx promoter (physical association; Bsx DNA). chromatin immunoprecipitation assay, epithelial cell, teratocarcinoma cell line, PMID 17944879
- Sp1 physically associates with Bsx promoter (physical association; Bsx DNA). chromatin immunoprecipitation assay, epithelial cell, teratocarcinoma cell line, PMID 17944879